Mechanism of action of polyphenols in Alzheimer's disease (AD) through modulation of the WBC signaling pathway
Polyphenols as Wnt/β‐catenin pathway modulators: A promising strategy in clinical neurodegeneration. Biswajit Kumar Utpal, et al. Animal Model Exp Med. 2025 Feb;8(2). PMC11871115, F7

Schematic representation of the mechanism of action of polyphenols in Alzheimer's disease (AD) through modulation of the WβC signaling pathway. Dysregulation of this pathway triggers an increase in Wnt, ROCK, β‐catenin, and Dvl levels, while reducing GSK‐3β and DKK1, and contributing to the formation of amyloid‐β plaques and neurofibrillary tangles—hallmarks of AD. Polyphenols counteract this dysregulation, helping restore balance in the WβC pathway and prevent AD progression. DKK1, Dickkopf‐1; Dvl, disheveled; GSK‐3β, glycogen synthase kinase‐3β; ROCK, rho‐associated protein kinase; WβC, Wnt/ β‐catenin. program (https://biorender.com/

Candidate Homo sapiens genes, from OCR of the figure and alias matching: APC, CTNNB1, DKK1
